Niclosamide
Mus musculus, Comparative Toxicogenomics Database, MeSH D009534

Niclosamide results in decreased expression of mRNA:
- Ccnd2, Ccnd3, Ctnnb1, Ebf1, Igll1, Utp3, Vpreb1a (PMID 27226553)
- Alpl, Col1a1, Runx2 (PMID 28824321)

Niclosamide results in increased expression of mRNA:
- Alox12b, Alox5, Cdkn1a (PMID 30258081)
- Myh3, Myod1, Pax7 (PMID 34118929)

Niclosamide results in decreased expression of protein:
- Acta2, Gfap, Pdgfrb, S100a4, Sqstm1 (PMID 34118929)

Niclosamide results in increased expression of protein:
- Myog, Tubb3 (PMID 34118929)
- Trp53 (PMID 30258081)

Niclosamide results in decreased phosphorylation of protein:
- Mtor, Stat3 (PMID 34118929)

Niclosamide results in increased expression of:
- Hoxa1 (PMID 26820057)

Interactions in context:
- Niclosamide inhibits the reaction [[CSF1 protein co-treated with TNFSF11 protein] results in increased expression of ACP5 mRNA] (PMID 28824321)
- Niclosamide inhibits the reaction [Doxorubicin results in increased expression of ACTA2 protein] (PMID 28318631)
- Niclosamide affects the reaction [FAS protein mutant form affects the expression of BCL6 mRNA] (PMID 33632240)
- Niclosamide affects the reaction [FAS protein mutant form affects the expression of BCL6 protein] (PMID 33632240)
- [Niclosamide co-treated with Adenosine Triphosphate co-treated with lipopolysaccharide, E coli O55-B5] results in decreased expression of CASP1 protein (PMID 33524445)
- Niclosamide inhibits the reaction [[CSF1 protein co-treated with TNFSF11 protein] results in increased expression of CASP3 protein modified form] (PMID 28824321)
- [TP53 protein mutant form results in increased susceptibility to Niclosamide] which results in increased expression of CASP3 protein modified form (PMID 30258081)
- Niclosamide inhibits the reaction [Doxorubicin results in increased expression of CCL2 mRNA] (PMID 28318631)
- Niclosamide inhibits the reaction [Lipopolysaccharides results in increased secretion of CCL2 protein] (PMID 24561310)
- Niclosamide inhibits the reaction [Doxorubicin results in increased expression of CCL20 mRNA] (PMID 28318631)
- Niclosamide inhibits the reaction [Lipopolysaccharides results in increased secretion of CCL3 protein] (PMID 24561310)
- Niclosamide inhibits the reaction [Lipopolysaccharides results in increased secretion of CCL5 protein] (PMID 24561310)
- Niclosamide inhibits the reaction [Lipopolysaccharides affects the expression of CD40 protein] (PMID 24561310)
- Niclosamide inhibits the reaction [Lipopolysaccharides affects the expression of CD80 protein] (PMID 24561310)
- Niclosamide inhibits the reaction [Lipopolysaccharides affects the expression of CD86 protein] (PMID 24561310)
- Niclosamide inhibits the reaction [[CSF1 protein co-treated with TNFSF11 protein] results in increased expression of and affects the localization of NFATC1 protein] (PMID 28824321)
- Niclosamide inhibits the reaction [[CSF1 protein co-treated with TNFSF11 protein] results in increased expression of FOS mRNA] (PMID 28824321)
- Niclosamide inhibits the reaction [[CSF1 protein co-treated with TNFSF11 protein] results in increased expression of ITGB3 mRNA] (PMID 28824321)
- Niclosamide inhibits the reaction [[CSF1 protein co-treated with TNFSF11 protein] results in increased expression of MMP9 mRNA] (PMID 28824321)
- Niclosamide inhibits the reaction [[CSF1 protein co-treated with TNFSF11 protein] results in increased expression of NFATC1 mRNA] (PMID 28824321)
- Niclosamide inhibits the reaction [[CSF1 protein co-treated with TNFSF11 protein] results in increased expression of OCSTAMP mRNA] (PMID 28824321)
- Niclosamide inhibits the reaction [[CSF1 protein co-treated with TNFSF11 protein] results in increased expression of OSCAR mRNA] (PMID 28824321)
- Niclosamide inhibits the reaction [[CSF1 protein co-treated with TNFSF11 protein] results in increased expression of TRAF6 protein] (PMID 28824321)
- Niclosamide inhibits the reaction [[CSF1 protein co-treated with TNFSF11 protein] results in increased phosphorylation of MAPK1 protein] (PMID 28824321)
- Niclosamide inhibits the reaction [[CSF1 protein co-treated with TNFSF11 protein] results in increased phosphorylation of MAPK3 protein] (PMID 28824321)
- Niclosamide inhibits the reaction [[CSF1 protein co-treated with TNFSF11 protein] results in increased phosphorylation of MAPK8 protein] (PMID 28824321)
- Niclosamide inhibits the reaction [[CSF1 protein co-treated with TNFSF11 protein] results in increased phosphorylation of MAPK9 protein] (PMID 28824321)
- Niclosamide inhibits the reaction [[CSF1 protein co-treated with TNFSF11 protein] results in increased phosphorylation of NFKBIA protein] (PMID 28824321)
- Niclosamide inhibits the reaction [[CSF1 protein co-treated with TNFSF11 protein] results in increased phosphorylation of RELA protein] (PMID 28824321)
- Niclosamide affects the reaction [FAS protein mutant form affects the expression of CXCR5 mRNA] (PMID 33632240)
- Niclosamide affects the reaction [FAS protein mutant form affects the expression of IL21 protein] (PMID 33632240)
- Niclosamide affects the reaction [FAS protein mutant form affects the expression of IL6 protein] (PMID 33632240)
- Niclosamide affects the reaction [FAS protein mutant form affects the expression of PRDM1 mRNA] (PMID 33632240)
- Niclosamide affects the reaction [FAS protein mutant form affects the expression of TCF7 protein] (PMID 33632240)
- Niclosamide affects the reaction [FAS protein mutant form affects the phosphorylation of STAT3 protein] (PMID 33632240)
- Niclosamide inhibits the reaction [Doxorubicin results in increased expression of FAS mRNA] (PMID 28318631)
- Niclosamide inhibits the reaction [Doxorubicin results in increased expression of FN1 protein] (PMID 28318631)
- Niclosamide inhibits the reaction [Adenosine Triphosphate results in increased expression of FSCN1 mRNA] (PMID 29733962)
- Niclosamide inhibits the reaction [Doxorubicin results in increased expression of HES1 mRNA] (PMID 28318631)
- Niclosamide inhibits the reaction [Doxorubicin results in increased expression of HEY1 mRNA] (PMID 28318631)
- Niclosamide inhibits the reaction [Doxorubicin results in increased expression of HEY2 mRNA] (PMID 28318631)
- Niclosamide inhibits the reaction [Doxorubicin results in increased expression of HIPK2 mRNA] (PMID 28318631)
- Niclosamide inhibits the reaction [Doxorubicin results in increased expression of HIPK2 protein] (PMID 28318631)
- Niclosamide inhibits the reaction [Doxorubicin results in increased expression of ICAM1 mRNA] (PMID 28318631)
- Niclosamide inhibits the reaction [resiquimod results in increased expression of IGHV1-9 protein] (PMID 33632240)
- Niclosamide inhibits the reaction [[Adenosine Triphosphate co-treated with lipopolysaccharide, E coli O55-B5] results in increased expression of IL1B mRNA] (PMID 33524445)
- Niclosamide inhibits the reaction [resiquimod results in increased expression of IL21 protein] (PMID 33632240)
- Niclosamide inhibits the reaction [Doxorubicin results in increased expression of IL6 mRNA] (PMID 28318631)
- Niclosamide inhibits the reaction [Lipopolysaccharides results in increased secretion of IL6 protein] (PMID 24561310)
- Niclosamide inhibits the reaction [resiquimod results in increased expression of IL6 protein] (PMID 33632240)
- Niclosamide inhibits the reaction [Lipopolysaccharides results in increased phosphorylation of MAPK1 protein] (PMID 24561310)
- Niclosamide inhibits the reaction [Lipopolysaccharides results in increased phosphorylation of MAPK3 protein] (PMID 24561310)
- Niclosamide inhibits the reaction [Doxorubicin results in increased expression of MMP7 mRNA] (PMID 28318631)
- 1,2-bis(2-aminophenoxy)ethane N,N,N',N'-tetraacetic acid acetoxymethyl ester inhibits the reaction [Niclosamide inhibits the reaction [lipopolysaccharide, E coli O55-B5 results in increased phosphorylation of NFKBIA protein]] (PMID 33524445)
- Niclosamide inhibits the reaction [lipopolysaccharide, E coli O55-B5 results in increased phosphorylation of NFKBIA protein] (PMID 33524445)
- Niclosamide inhibits the reaction [[Adenosine Triphosphate co-treated with lipopolysaccharide, E coli O55-B5] results in increased expression of NLRP3 protein] (PMID 33524445)
- [TP53 protein mutant form results in increased susceptibility to Niclosamide] which results in increased cleavage of PARP1 protein (PMID 30258081)
- Niclosamide affects the reaction [lipopolysaccharide, E coli O55-B5 affects the localization of RELA protein] (PMID 33524445)
- Niclosamide inhibits the reaction [[Adenosine Triphosphate co-treated with lipopolysaccharide, E coli O55-B5] results in increased expression of and results in increased phosphorylation of RELA protein] (PMID 33524445)
- Niclosamide inhibits the reaction [Doxorubicin results in increased expression of RELA protein modified form] (PMID 28318631)
- Niclosamide inhibits the reaction [Adenosine Triphosphate results in increased expression of RHOF mRNA] (PMID 29733962)
- Niclosamide inhibits the reaction [Adenosine Triphosphate results in increased expression of S100A4 protein] (PMID 29733962)
- Niclosamide inhibits the reaction [Doxorubicin results in increased expression of SERPINE1 mRNA] (PMID 28318631)
- Niclosamide inhibits the reaction [Doxorubicin results in increased phosphorylation of SMAD3 protein] (PMID 28318631)
- Niclosamide inhibits the reaction [Doxorubicin results in increased expression of SNAI1 mRNA] (PMID 28318631)
- Niclosamide inhibits the reaction [[Adenosine Triphosphate co-treated with lipopolysaccharide, E coli O55-B5] results in increased expression of TNF mRNA] (PMID 33524445)
- Niclosamide inhibits the reaction [Doxorubicin results in increased expression of TNF mRNA] (PMID 28318631)
- Niclosamide inhibits the reaction [Lipopolysaccharides results in increased secretion of TNF protein] (PMID 24561310)
- [TP53 protein mutant form results in increased susceptibility to Niclosamide] which results in increased abundance of adrenic acid (PMID 30258081)
- [TP53 protein mutant form results in increased susceptibility to Niclosamide] which results in increased abundance of Arachidonic Acid (PMID 30258081)
- [TP53 protein mutant form results in increased susceptibility to Niclosamide] which results in increased abundance of Docosahexaenoic Acids (PMID 30258081)
- [TP53 protein mutant form results in increased susceptibility to Niclosamide] which results in increased abundance of Eicosapentaenoic Acid (PMID 30258081)
- [TP53 protein mutant form results in increased susceptibility to Niclosamide] which results in increased abundance of Lysophosphatidylcholines (PMID 30258081)
- [TP53 protein mutant form results in increased susceptibility to Niclosamide] which results in increased abundance of lysophosphatidylethanolamine (PMID 30258081)

Effects on cell and tissue processes:
- ATG5 protein affects the reaction [Niclosamide results in increased autophagy], in Embryo, Mammalian, Fibroblasts (PMID 21871175)
- Niclosamide results in increased autophagy, in Embryo, Mammalian, Fibroblasts (PMID 21871175)
- Niclosamide inhibits the reaction [resiquimod affects B cell homeostasis], in Spleen (PMID 33632240)
- Niclosamide inhibits the reaction [Lipopolysaccharides results in increased cell population proliferation], in Femur, Osteoclasts (PMID 26792726)
- Niclosamide results in decreased cell population proliferation, in Precursor Cells, B-Lymphoid, Cell Line, Transformed (PMID 27226553)
- Niclosamide results in decreased cell population proliferation, in Precursor Cells, B-Lymphoid, Cells, Cultured (PMID 27226553)
- Niclosamide promotes the reaction [lipopolysaccharide, E coli O55-B5 affects cellular calcium ion homeostasis], in RAW 264.7 Cells, Intracellular Space (PMID 33524445)
- Niclosamide inhibits the reaction [Lipopolysaccharides results in decreased endocytosis], in Bone Marrow, Dendritic Cells, Cells, Cultured (PMID 24561310)
- Niclosamide inhibits the reaction [INS protein results in increased establishment of protein localization to plasma membrane], in 3T3-L1 Cells (PMID 30591588)
- Niclosamide inhibits the reaction [[INS protein results in increased establishment of protein localization to plasma membrane] which affects the localization of SLC2A4 protein], in 3T3-L1 Cells (PMID 30591588)
- Niclosamide results in increased negative regulation of alkaline phosphatase activity, in Osteoblasts, Cell Line (PMID 28824321)
- Niclosamide inhibits the reaction [oligomycin A results in increased negative regulation of ATP biosynthetic process], in Myocytes, Cardiac, Cell Line (PMID 28942281)
- Niclosamide inhibits the reaction [Oxygen deficiency results in increased negative regulation of ATP biosynthetic process], in Myocytes, Cardiac, Cell Line (PMID 28942281)
- Niclosamide results in increased negative regulation of biomineral tissue development, in Osteoblasts, Cell Line (PMID 28824321)
- Niclosamide results in increased positive regulation of apoptotic process, in Osteoblasts, Cell Line (PMID 28824321)
- Niclosamide results in increased positive regulation of apoptotic process, in Embryo, Mammalian, Fibroblasts, Cells, Cultured (PMID 30258081)
- Niclosamide inhibits the reaction [[CSF1 protein co-treated with TNFSF11 protein] results in increased positive regulation of bone resorption], in Bone Marrow Cells, Macrophages, Cells, Cultured (PMID 28824321)
- Niclosamide inhibits the reaction [TNFSF11 protein results in increased positive regulation of bone resorption], in RAW 264.7 Cells (PMID 28824321)
- Niclosamide inhibits the reaction [Doxorubicin results in increased positive regulation of collagen biosynthetic process], in Kidney (PMID 28318631)
- Niclosamide results in decreased positive regulation of mitochondrial membrane potential, in Myocytes, Cardiac, Cell Line (PMID 28942281)
- Niclosamide inhibits the reaction [[CSF1 protein co-treated with TNFSF11 protein] results in increased positive regulation of osteoclast development], in Bone Marrow Cells, Macrophages, Cells, Cultured (PMID 28824321)
- Niclosamide inhibits the reaction [TNFSF11 protein results in increased positive regulation of osteoclast development], in RAW 264.7 Cells (PMID 28824321)
- Niclosamide inhibits the reaction [[CSF1 protein co-treated with TNFSF11 protein] results in increased positive regulation of protein import into nucleus], in Bone Marrow Cells, Macrophages, Cells, Cultured (PMID 28824321)
- Niclosamide inhibits the reaction [[[CSF1 protein co-treated with TNFSF11 protein] results in increased positive regulation of protein import into nucleus] which affects the localization of NFATC1 protein], in Bone Marrow Cells, Macrophages, Cells, Cultured (PMID 28824321)
- Niclosamide results in increased positive regulation of retinoic acid receptor signaling pathway, in Embryo, Mammalian, Fibroblasts, Cell Line (PMID 26820057)
- Niclosamide inhibits the reaction [[lipopolysaccharide, E coli O55-B5 affects protein import into nucleus] which results in increased import of RELA protein], in RAW 264.7 Cells (PMID 33524445)
- Niclosamide inhibits the reaction [Adenosine Triphosphate results in increased pseudopodium assembly], in Breast, Cell Line, Tumor, Pseudopodia (PMID 29733962)
- Niclosamide inhibits the reaction [resiquimod affects T cell homeostasis], in Spleen (PMID 33632240)
- Niclosamide inhibits the reaction [Adenosine Triphosphate results in increased wound healing, spreading of cells], in Breast, Cell Line, Tumor (PMID 29733962)
- [Ethanolamine results in increased xenobiotic transport] which results in increased uptake of and results in increased susceptibility to Niclosamide, in Liver, Cell Line, Tumor (PMID 28284560)
